L-rhamnose metabolism in Rhizobium meliloti (strain 1021) (Ensifer meliloti) (Sinorhizobium meliloti)

Class: Carbohydrate metabolism

Member: L-rhamnose mutarotase, gene rhaM (R00634), UniProt Q92S07, EC 5.1.3.32
  alpha-L-rhamnose = beta-L-rhamnose [RHEA:25584]
  Location: Cytoplasm
  Function: Involved in the anomeric conversion of L-rhamnose.
  Evidence for the pathway: by sequence model
